Text mining of the figure suggests these Homo sapiens genes: COMT, PRX, CAD, 108348016, EBF1, MYB

Caption: Proposed modeling of antioxidant mechanisms in H. compressa under submergence stress. Red font indicates that the gene or transcription factor was up-regulated during stress, green font indicates that the gene or transcription factor was down-regulated, and blue font indicates that there was a change. The ovals represent genes and the rectangles represent transcription factors. H. compressa responded to submergence stress by hormonal regulation, metabolic regulation and transcriptional regulation through a series of antioxidant pathways, plant hormone signal transduction, phenylpropanoid biosynthesis pathway and transcription factors. However, N1291 did not respond to stress through the plant hormone signal transduction
Paper: Morphological and molecular response mechanisms of the root system of different Hemarthria compressa species to submergence stress. Bingna Shen, et al. Front Plant Sci. 2024;15(NA). PMC11024365, F9
Pathway figure: Proposed modeling of antioxidant mechanisms in H
